Curated chemical-gene interactions, Comparative Toxicogenomics Database
Organism: Homo sapiens

The compound results in increased expression of mRNA:
- AKT2, CASP3, CASP8, PIK3CA, PIK3R1, STAT3 (PMID 30597948)
- CYP1A1 (PMID 23735880)
- HMOX1 (PMID 24518827)
- NQO1 (PMID 26422990)

The compound results in decreased phosphorylation of protein:
- AKT1, MTOR, PIK3CB (PMID 34362378)

The compound results in decreased expression of protein:
- BCL2, TP53I3 (PMID 34362378)
- HIF1A (PMID 24518827)

The compound results in decreased expression of mRNA:
- CASP10 (PMID 30597948)
- TP53I3 (PMID 34362378)

The compound results in increased activity of protein:
- AHR (PMID 23735880)

The compound results in increased expression of protein:
- BAX (PMID 34362378)

The compound results in decreased activity of protein:
- CYP1A1 (PMID 23735880)

Interactions in context:
- 4-methyl-N1-(3-phenylpropyl)benzene-1,2-diamine inhibits the reaction [the compound inhibits the reaction [AGT protein results in increased expression of NOS2 protein]] (PMID 27983965)
- the compound inhibits the reaction [AGT protein results in decreased expression of HMOX1 protein] (PMID 27983965)
- the compound inhibits the reaction [AGT protein results in increased degradation of NFKBIA protein] (PMID 27983965)
- the compound inhibits the reaction [AGT protein results in increased expression of and affects the localization of RELA protein] (PMID 27983965)
- the compound inhibits the reaction [AGT protein results in increased expression of NOS2 protein] (PMID 27983965)
- [the compound results in increased activity of AHR protein] which results in increased expression of CYP1A1 mRNA (PMID 23735880)
- the compound inhibits the reaction [Oxygen deficiency results in increased activity of CASP3 protein] (PMID 24518827)
- [IL1A protein co-treated with TNF protein co-treated with IFNG protein co-treated with the compound] results in increased expression of GCLC mRNA (PMID 27818126)
- the compound promotes the reaction [[IL1A protein co-treated with TNF protein co-treated with IFNG protein] results in increased expression of GCLM mRNA] (PMID 27818126)
- the compound inhibits the reaction [Oxygen deficiency results in increased expression of HIF1A protein] (PMID 24518827)
- [IL1A protein co-treated with TNF protein co-treated with IFNG protein co-treated with the compound] results in increased expression of HMOX1 mRNA (PMID 27818126)
- [IL1A protein co-treated with TNF protein co-treated with IFNG protein co-treated with the compound] results in increased activity of NFE2L2 protein (PMID 27818126)
- [IL1A protein co-treated with TNF protein co-treated with IFNG protein co-treated with the compound] results in increased expression of PPARG protein (PMID 27818126)
- Mesalamine inhibits the reaction [[IL1A protein co-treated with TNF protein co-treated with IFNG protein co-treated with the compound] results in increased expression of PPARG protein] (PMID 27818126)
- the compound inhibits the reaction [TNF protein results in increased expression of IL6 mRNA] (PMID 27793764)
- the compound inhibits the reaction [Oxygen deficiency results in increased expression of and results in increased activity of MMP2 protein] (PMID 24518827)
- the compound inhibits the reaction [TNF protein results in increased expression of NFKBIA protein modified form] (PMID 27793764)
- the compound inhibits the reaction [TNF protein results in increased expression of PTGS2 protein] (PMID 27793764)
- the compound affects the localization of and results in decreased activity of RELA protein (PMID 26422990)
- the compound inhibits the reaction [Palmitic Acid affects the localization of and results in increased activity of RELA protein] (PMID 26422990)
- the compound inhibits the reaction [Palmitic Acid results in increased expression of SELE mRNA] (PMID 26422990)
- the compound inhibits the reaction [TNF protein results in increased expression of SELE protein] (PMID 30611791)
- the compound inhibits the reaction [TNF protein results in decreased abundance of Antioxidants] (PMID 27793764)
- the compound inhibits the reaction [TNF protein results in decreased abundance of Glutathione] (PMID 27793764)
- the compound inhibits the reaction [TNF protein results in increased abundance of Dinoprostone] (PMID 27793764)
- the compound inhibits the reaction [TNF protein results in increased abundance of Thromboxane B2] (PMID 27793764)
- the compound inhibits the reaction [Palmitic Acid results in increased expression of VCAM1 mRNA] (PMID 26422990)

Effects on cell and tissue processes:
- the compound inhibits the reaction [AGT protein results in increased cell death], in Human Umbilical Vein Endothelial Cells, Cell Line (PMID 27983965)
- the compound results in decreased cell migration, in Lung, A549 Cells (PMID 34362378)
- TP53I3 affects the reaction [the compound results in decreased cell migration], in Lung, A549 Cells (PMID 34362378)
- the compound inhibits the reaction [Oxygen deficiency results in decreased cell population proliferation], in Human Umbilical Vein Endothelial Cells (PMID 24518827)
- the compound results in decreased cell population proliferation, in Lung, A549 Cells (PMID 34362378)
- TP53I3 affects the reaction [the compound results in decreased cell population proliferation], in Lung, A549 Cells (PMID 34362378)
- the compound results in increased cell redox homeostasis, in Caco-2 Cells (PMID 27793764)
- the compound affects cellular response to chemical stimulus, in Hep G2 Cells (PMID 23735880)
- the compound affects cellular response to chemical stimulus, in Intestines, Cell Line, Tumor (PMID 23735880)
- the compound inhibits the reaction [Palmitic Acid results in increased cellular response to fatty acid], in Human Umbilical Vein Endothelial Cells (PMID 26422990)
- the compound inhibits the reaction [[Palmitic Acid results in increased cellular response to fatty acid] results in increased abundance of [Reactive Oxygen Species co-treated with Reactive Nitrogen Species]], in Human Umbilical Vein Endothelial Cells (PMID 26422990)
- the compound inhibits the reaction [Oxygen deficiency results in increased detection of oxidative stress], in Human Umbilical Vein Endothelial Cells (PMID 24518827)
- the compound affects glutathione metabolic process, in Caco-2 Cells (PMID 27793764)
- [the compound affects glutathione metabolic process] which results in increased abundance of Glutathione, in Caco-2 Cells (PMID 27793764)
- the compound inhibits the reaction [Palmitic Acid results in increased glutathione metabolic process], in Human Umbilical Vein Endothelial Cells (PMID 26422990)
- the compound inhibits the reaction [[Palmitic Acid results in increased glutathione metabolic process] which results in decreased abundance of Glutathione], in Human Umbilical Vein Endothelial Cells (PMID 26422990)
- the compound results in increased glutathione metabolic process, in Human Umbilical Vein Endothelial Cells (PMID 26422990)
- [the compound results in increased glutathione metabolic process] which results in increased abundance of Glutathione, in Human Umbilical Vein Endothelial Cells (PMID 26422990)
- 4-methyl-N1-(3-phenylpropyl)benzene-1,2-diamine inhibits the reaction [the compound inhibits the reaction [AGT protein results in increased nitric oxide biosynthetic process]], in Human Umbilical Vein Endothelial Cells, Cell Line (PMID 27983965)
- the compound inhibits the reaction [AGT protein results in increased nitric oxide biosynthetic process], in Human Umbilical Vein Endothelial Cells, Cell Line (PMID 27983965)
- the compound results in increased positive regulation of apoptotic process, in Lung, A549 Cells (PMID 34362378)
- TP53I3 affects the reaction [the compound results in increased positive regulation of apoptotic process], in Lung, A549 Cells (PMID 34362378)
- the compound inhibits the reaction [Palmitic Acid results in increased positive regulation of cell death], in Human Umbilical Vein Endothelial Cells (PMID 26422990)
- the compound inhibits the reaction [Palmitic Acid results in decreased positive regulation of cellular response to oxidative stress], in Human Umbilical Vein Endothelial Cells (PMID 26422990)
- the compound inhibits the reaction [[Palmitic Acid results in decreased positive regulation of cellular response to oxidative stress] which affects the localization of BACH1 protein], in Human Umbilical Vein Endothelial Cells (PMID 26422990)
- the compound inhibits the reaction [[Palmitic Acid results in decreased positive regulation of cellular response to oxidative stress] which affects the localization of NFE2L2 protein], in Human Umbilical Vein Endothelial Cells (PMID 26422990)
- the compound inhibits the reaction [[Palmitic Acid results in decreased positive regulation of cellular response to oxidative stress] which results in decreased abundance of Antioxidants], in Human Umbilical Vein Endothelial Cells (PMID 26422990)
- the compound results in increased positive regulation of cellular response to oxidative stress, in Human Umbilical Vein Endothelial Cells (PMID 26422990)
- [the compound results in increased positive regulation of cellular response to oxidative stress] which affects the localization of BACH1 protein, in Human Umbilical Vein Endothelial Cells (PMID 26422990)
- [the compound results in increased positive regulation of cellular response to oxidative stress] which affects the localization of NFE2L2 protein, in Human Umbilical Vein Endothelial Cells (PMID 26422990)
- [the compound results in increased positive regulation of cellular response to oxidative stress] which results in increased abundance of Antioxidants, in Human Umbilical Vein Endothelial Cells (PMID 26422990)
- the compound inhibits the reaction [TNF protein results in increased positive regulation of heterotypic cell-cell adhesion], in THP-1 Cells, Human Umbilical Vein Endothelial Cells (PMID 30611791)
- the compound inhibits the reaction [TNF protein results in increased positive regulation of I-kappaB phosphorylation], in Caco-2 Cells (PMID 27793764)
- the compound inhibits the reaction [Palmitic Acid results in increased positive regulation of leukocyte cell-cell adhesion], in Human Umbilical Vein Endothelial Cells (PMID 26422990)
- the compound inhibits the reaction [Palmitic Acid results in increased positive regulation of NIK/NF-kappaB signaling], in Human Umbilical Vein Endothelial Cells (PMID 26422990)
- the compound inhibits the reaction [TNF protein results in increased positive regulation of NIK/NF-kappaB signaling], in Caco-2 Cells (PMID 27793764)
- the compound inhibits the reaction [[TNF protein results in increased positive regulation of NIK/NF-kappaB signaling] which affects the localization of RELA protein], in Caco-2 Cells (PMID 27793764)
- the compound results in decreased positive regulation of NIK/NF-kappaB signaling, in Human Umbilical Vein Endothelial Cells (PMID 26422990)
- the compound results in increased positive regulation of protein import into nucleus, in Caco-2 Cells (PMID 27793764)
- [the compound results in increased positive regulation of protein import into nucleus] which affects the localization of NFE2L2 protein, in Caco-2 Cells (PMID 27793764)
- the compound inhibits the reaction [tert-Butylhydroperoxide results in increased positive regulation of reactive oxygen species biosynthetic process], in Caco-2 Cells (PMID 30597948)
- the compound inhibits the reaction [[tert-Butylhydroperoxide results in increased positive regulation of reactive oxygen species biosynthetic process] which results in increased abundance of Hydroxyl Radical], in Caco-2 Cells (PMID 30597948)
- the compound affects positive regulation of signal transduction, in Hep G2 Cells (PMID 23735880)
- the compound affects positive regulation of signal transduction, in Intestines, Cell Line, Tumor (PMID 23735880)
- the compound results in decreased prostanoid biosynthetic process, in Caco-2 Cells (PMID 27793764)
- [the compound results in decreased prostanoid biosynthetic process] which results in decreased abundance of Thromboxane B2, in Caco-2 Cells (PMID 27793764)
- [acetovanillone co-treated with the compound] inhibits the reaction [AGT protein results in increased reactive oxygen species biosynthetic process], in Human Umbilical Vein Endothelial Cells, Cell Line (PMID 27983965)
- the compound inhibits the reaction [AGT protein results in increased reactive oxygen species biosynthetic process], in Human Umbilical Vein Endothelial Cells, Cell Line (PMID 27983965)
- the compound inhibits the reaction [[IL1A protein co-treated with TNF protein co-treated with IFNG protein] results in increased reactive oxygen species biosynthetic process], in HT29 Cells (PMID 27818126)
- the compound inhibits the reaction [AGT protein results in decreased superoxide dismutase activity], in Human Umbilical Vein Endothelial Cells, Cell Line (PMID 27983965)

Compound: cyanidin-3-O-beta-glucopyranoside (MeSH C462279)
